1-epi-Valienol 1-phosphate + Nucleoside triphosphate <=> NDP-1-epi-valienol + Diphosphate
KEGG reaction R11237

## Equation
1-epi-Valienol 1-phosphate + Nucleoside triphosphate <=> NDP-1-epi-valienol + Diphosphate

## Compounds
  Diphosphate (C00013, H4P2O7)
  Nucleoside triphosphate (C00201, C5H12O13P3R)
  1-epi-Valienol 1-phosphate (C21209, C7H13O8P)
  NDP-1-epi-valienol (C21210, C12H21O14P2R)

## Substrate-product pairs
  1-epi-Valienol 1-phosphate / NDP-1-epi-valienol (RC00002)

## Pathways
  Acarbose and validamycin biosynthesis (map00525)
  Biosynthesis of secondary metabolites (map01110)

## Enzymes
  valienol-1-phosphate guanylyltransferase (EC 2.7.7.91)

## Orthologs
  valienol-1-phosphate guanylyltransferase (acbR, vldB, K20427)

## References
  Yang J et al. Nucleotidylation of unsaturated carbasugar in validamycin biosynthesis. Org Biomol Chem 9:438-49 (2011) PMID:20981366
